Regulator: HSPB1
Type: protein
Organism: Homo sapiens
Identifier: P04792
Protein name: Heat shock protein beta-1

Targets:
- HSPB1 down-regulates CASP3 (indirect). PMID 10544189
- HSPB1 down-regulates DIABLO (indirect). PMID 12855565
- HSPB1 stabilizes GCH1 by binding. PMID 18241680